MNXR95285: Blood group intracellular transport

Reaction: 3',8'-LD1 [side 1] = 3',8'-LD1 [side 2]
Mass and charge balanced. Transport between compartments.

The same reaction in each source database:
- BiGG ACNACNGAL14ACGLCGALGLUSIDEte_cho (Blood group intracellular transport): 3',8'-LD1 [cytosol] = 3',8'-LD1 [extracellular]
- BiGG ACNACNGAL14ACGLCGALGLUSIDEtg_cho (Blood group intracellular transport): 3',8'-LD1 [cytosol] = 3',8'-LD1 [Golgi]
- BiGG EX_acnacngal14acglcgalgluside_cho_e (3',8'-LD1 exchange): 3',8'-LD1 [model boundary] = 3',8'-LD1 [extracellular]
